Curated chemical-gene interactions, Comparative Toxicogenomics Database
Organism: Oryzias latipes

Effects on cell and tissue processes:
- [bisphenol A affects amino acid metabolic process] which results in decreased abundance of the compound, in Ovary (PMID 37581432)

Compound: N-epsilon-acetyllysine (MeSH C016949)
